Reaction catalysed:
- a hydroperoxide + 2 glutathione = an alcohol + glutathione disulfide + H2O
Rhea reactions: a hydroperoxide + 2 glutathione = an alcohol + glutathione disulfide + H2O (RHEA:62632)
Cofactors recorded on its proteins: Cu(2+) (4)

Swiss-Prot proteins (18 in 15 organisms):
- Bos taurus (Bovine): PRDX6 (O77834)
- Gallus gallus (Chicken): PRDX6 (Q5ZJF4)
- Haemophilus influenzae (strain ATCC 51907 / DSM 11121 / KW20 / Rd): PGdx (P44758)
- Homo sapiens (Human): CP (P00450), PRDX6 (P30041)
- Macaca fascicularis (Crab-eating macaque) (Cynomolgus monkey): PRDX6 (Q2PFL9)
- Mesocricetus auratus (Golden hamster): PRDX6 (P86215)
- Mus musculus (Mouse): Cp (Q61147), Prdx6 (O08709)
- Ovis aries (Sheep): CP (Q9XT27)
- Pongo abelii (Sumatran orangutan) (Pongo pygmaeus abelii): PRDX6 (Q5R7E0)
- Rattus norvegicus (Rat): Cp (P13635), Prdx6 (O35244)
- Rhizobium etli: O69777
- Saccharomyces cerevisiae (strain ATCC 204508 / S288c) (Baker's yeast): PRX1 (P34227)
- Sinorhizobium fredii (strain NBRC 101917 / NGR234): NGR_a01200 (Q53212)
- Sus scrofa (Pig): PRDX6 (Q9TSX9)
- Synechocystis sp. (strain ATCC 27184 / PCC 6803 / Kazusa): sll1621 (P73728)

This is EC 1.11.1.27, glutathione-dependent peroxiredoxin.
Class: Oxidoreductases (EC 1.-.-.-) > Acting on a peroxide as acceptor (EC 1.11.-.-) > Peroxidases (EC 1.11.1.-)
Comments:
- Peroxiredoxins (Prxs) are a ubiquitous family of antioxidant proteins.
- They can be divided into three classes: typical 2-Cys, atypical 2-Cys and 1-Cys peroxiredoxins.
- The peroxidase reaction comprises two steps centered around a redox-active cysteine called the peroxidatic cysteine.
- All three peroxiredoxin classes have the first step in common, in which the peroxidatic cysteine attacks the peroxide substrate and is oxidized to S-hydroxycysteine (a sulfenic acid).
- The second step of the peroxidase reaction, the regeneration of cysteine from S-hydroxycysteine, distinguishes the three peroxiredoxin classes.
- For typical 2-Cys Prxs, in the second step, the peroxidatic S-hydroxycysteine from one subunit is attacked by the 'resolving' cysteine located in the C-terminus of the second subunit, to form an intersubunit disulfide bond, which is then reduced by one of several cell-specific thiol-containing reductants completing the catalytic cycle.
- In the atypical 2-Cys Prxs, both the peroxidatic cysteine and its resolving cysteine are in the same polypeptide, so their reaction forms an intrachain disulfide bond.
- The 1-Cys Prxs conserve only the peroxidatic cysteine, so its regeneration involves direct interaction with a reductant molecule.
- Glutathione-dependent peroxiredoxins have been reported from bacteria and animals, and appear to be 1-Cys enzymes.
- The mechanism for the mammalian PRDX6 enzyme involves heterodimerization of the enzyme with pi-glutathione S-transferase, followed by glutathionylation of the oxidized cysteine residue.
- Subsequent dissociation of the heterodimer yields glutathionylated peroxiredoxin, which is restored to the active form via spontaneous reduction by a second glutathione molecule.
- Formerly EC 1.11.1.15.
